# styrene-oxide isomerase (epoxide-cleaving)
KEGG reaction R10697

Equation
(S)-2-Phenyloxirane <=> Phenylacetaldehyde

Compounds
- Phenylacetaldehyde (C00601, C8H8O)
- (S)-2-Phenyloxirane (C20782, C8H8O)

Substrate-product pairs
- Phenylacetaldehyde / (S)-2-Phenyloxirane (RC00758)

Pathways
- Styrene degradation (map00643)
- Metabolic pathways (map01100)
- Microbial metabolism in diverse environments (map01120)

Enzymes
- styrene-oxide isomerase (EC 5.3.99.7)

Orthologs
- styrene-oxide isomerase (styC, K18312)
